Ortholog: muconolactone D-isomerase
KEGG ortholog K03464
Symbol: catC
EC: 5.3.3.4

[Reactions catalysed]
* (S)-5-Oxo-2,5-dihydrofuran-2-acetate <=> 2-Oxo-2,3-dihydrofuran-5-acetate (R06990)

[Pathways]
* Benzoate degradation (map00362)
* Metabolic pathways (map01100)
* Microbial metabolism in diverse environments (map01120)
* Degradation of aromatic compounds (map01220)

[Modules]
* Catechol ortho-cleavage, catechol => 3-oxoadipate (M00568)

[Functional classification]
* Enzymes > 5. Isomerases > 5.3  Intramolecular oxidoreductases > 5.3.3  Transposing C=C bonds > 5.3.3.4  muconolactone Delta-isomerase

[Genes in model organisms]
* Pseudomonas aeruginosa PAO1: catC

[Cross-references]
* GO: 0016159

[References]
* Houghton JE et al. Discontinuities in the evolution of Pseudomonas putida cat genes. J Bacteriol 177:401-12 (1995) PMID:7814330
